Organism: Homo sapiens
Source: PhosphoSitePlus regulatory sites

Modified sites with a known effect (6):
- Y783 phosphorylation: DTGENPIyKSAVTTV | domain Integrin_b_cyt | function: molecular association, regulation; intracellular localization | protein binding: tensin 1 iso1 (induced) | note: preference for the first, membrane-proximal, NPxY motif;  phosphorylation does not seem to affect tensin binding;  however, in vivo, tensin competes with talin which prefers non-phosphorylated sites | PMID 17473008
- S785 phosphorylation: GENPIYKsAVTTVVN | domain Integrin_b_cyt | process: cytoskeletal reorganization | PMID 20926684
- T788 phosphorylation: PIYKSAVtTVVNPKY | domain Integrin_b_cyt | function: activity, induced; molecular association, regulation; protein conformation | process: cell adhesion, induced; cell motility, altered; cell adhesion, altered | protein binding: FLNA (disrupted); kindlin-2 (disrupted); talin 1 (disrupted) | PMID 14660602; 15949469; 16405888; 19115199; 33119040
- T789 phosphorylation: IYKSAVTtVVNPKYE | domain Integrin_b_cyt | function: activity, induced; molecular association, regulation; protein conformation | process: cell adhesion, induced; cell motility, altered; cell adhesion, altered | protein binding: FLNA (disrupted); kindlin-2 (disrupted); talin 1 (disrupted) | PMID 14660602; 15949469; 19115199; 33119040
- K794 acetylation: VTTVVNPkYEGK___ | domain Integrin_b_cyt | function: acetylation | process: cell adhesion, induced | note: acetylation promotes FN matrix assembly, integrin activation | PMID 32182705
- Y795 phosphorylation: TTVVNPKyEGK____ | domain Integrin_b_cyt | function: molecular association, regulation; intracellular localization | protein binding: kindlin-2 (disrupted); tensin 1 iso1 (induced) | PMID 17473008; 20702409

Protein: ITGB1 (integrin subunit beta 1)
Protein type: Cell adhesion; Cell surface; Membrane protein, integral; Motility/polarity/chemotaxis; Receptor, misc.
UniProt: P05556
